EC 1.11.1.6: catalase (BRENDA) (part 9 of 14)
Reaction: 2 H2O2

Post-translational modification:
- enzyme contains an N-terminal signal peptide comprising residues 24-38, clevage site is between residues 23 and 24; Escherichia coli [Varnado 2004]
- enzyme contains the peroxisome-PTS-1-targeting signal; Paracoccidioides brasiliensis [Moreira 2004]
- no signal peptide at the N-terminus; Helicobacter pylori [Harris 2003]
- overexpression of cyanide-insensitive terminal oxidase leads to failure to produce temperature-inducible catalyse KatC without affecting transcription of katC. Presence of an intact disulfide bond formation system is required for KatC activity, and enzyme is predicted to contain two cysteine resiudes; Pseudomonas aeruginosa [Mossialos 2006]
- glycoprotein; Vibrio rumoiensis, Halobacterium salinarum, Scedosporium boydii [Yumoto 2000, Brown-Peterson 1995, Mina 2015]
- glycoprotein (2-4% carbohydrate content); Neurospora crassa [Jacob 1979a]
- glycoprotein (8.1% mannose, 0.2% glucose, 1.9% glucosamine per weight); Aspergillus niger [Kikuchi-Torii 1982]
- glycoprotein (about 11% carbohydrates); Thermoascus aurantiacus [Wang 1998]
- glycoprotein (four different N-linked sugar moieties); Aspergillus nidulans [Calera 2000]

Variants:
- both native protein and fusion protein with maltose binding protein show the same specific activity; Haliotis discus discus [Ekanayake 2008]
- catalase fusion ezyme with aldehyde deformylating oxygenase, i.e. CAT-ADO, turns over 225times versus 3times for the native ADO, and its expression in Escherichia coli increases catalytic turnovers per active site by fivefold relative to the expression of native ADO. Catalase protects ADO from inhibition by its reaction product H2O2; Escherichia coli [Andre 2013]
- construction of a ccmC knockout mutant, which shows a range of other phenotypic changes. The production of the siderophore pyoverdine is very low and growth under the condition of iron limitation is severely restricted, but production of the second siderophore, pyochelin, is increased. The production of pyocyanin, swarming and twitching motility, and rhamnolipid production are affected, the mutant accumulates porphyrins, and catalase production is undetectable, phenotype, overview; Pseudomonas aeruginosa [Baert 2008]
- construction of a mutant strain with a Thr501-truncated KatA and a KapA-deficient mutant strain, only the latter shows 5.5fold reduced KatA activity in the periplasm, the cytoplasmic activities remain unaltered in all cases, site-directed mutagenesis; Helicobacter pylori [Harris 2003]
- deletion of the chromosomally encoded gene ctaDII (coding for subunit I present in aa3 CcO), is complemented on a low copy number plasmid controlled by the promoter of the cta operon; Paracoccus denitrificans [Hilbers 2013]
- enzyme immobilization via precipitation with ammonium sulfate and then crosslinking with glutaraldehyde, method development. The immoblized enzyme shows about 50% of free enzyme activity, its thermal and storage stabilities are improved compared to the free catalase and the remaining activity of immobilized CLEA-CAT-BSA enzyme derivative is 50% of its initial activity at the end of 400 consecutive uses in a batch type-reactor; Bos taurus [Tuekel 2013]
- immobilization and kinetics of catalase on calcium carbonate nanoparticles attached epoxy support, synthesized by miniemulsion technique, overview. A decrease in Vmax value from 1.50 to 0.42 mM/mg protein is observed after immobilization. Thermal and storage stabilities of catalase improved immensely after immobilization. The immobilized enzyme retains three times than the activity of free enzyme when kept at 75°C for 1 h and the half-life of enzyme increases five times when stored in 0.01 M phosphate, pH 7.0, at 5°C. The enzyme can be reused 30times without any significant loss of its initial activity; Aspergillus niger [Preety 2014]
- loss of enzyme activity results in a temperature-dependent hydrogen peroxide sensitivity, correlating with its temperature-inducible expression pattern; Pseudomonas aeruginosa [Mossialos 2006]
- mutant lacking enzymic activity is more sensitive to peracetic acid than wild-type; Pseudomonas putida [Anderson 2001]
- switch of the coding region for KatA enzyme with those for KatA from Bacillus subtilis and CatA from Streptomyces coelicolor, and expression of the catalases under the potential katA-regulatory elements in Pseudomonas aeruginosa. Activities of the Bacillus subtilis and Streptomyces coelicolor enzymes are less than 40% of the native Pseudomonmas enzyme activity. Bacillus subtilis and Streptomyces coelicolor enzymes are rather susceptible to proteinase K, whereas the Pseudomonas enzyme is highly stable against proteinase K. Bacillus subtilis and Streptomyces coelicolor enzymes are not detectable in the extracellular milieu, but they fully rescue the peroxide sensitivity and osmosensitivity of the Pseudomonas katA mutant, respectively, as well as the attenuated virulence of the katA mutant in mouse acute infection and Drosophila melanogaster models. However, neither enzyme rescues the peroxide susceptibility of the katA mutant in a biofilm growth state; Pseudomonas aeruginosa PA14 [Shin 2008]
- switch of the coding region for Pseudomonas aeruginosa KatA enzyme with those for CatA from Streptomyces coelicolor and expression of the catalases under the potential katA-regulatory elements in Pseudomonas aeruginosa. Activitiy of the Streptomyces coelicolor enzyme is less than 40% of the native Pseudomomas enzyme activity. Streptomyces coelicolor enzyme is rather susceptible to proteinase K, whereas the Pseudomonas enzyme is highly stable against proteinase K. Streptomyces coelicolor enzyme is not detectable in the extracellular milieu, but it fully rescues the peroxide sensitivity and osmosensitivity of the Pseudomonas katA mutant, as well as the attenuated virulence of the katA mutant in mouse acute infection and Drosophila melanogaster models. However, it does not rescue the peroxide susceptibility of the katA mutant in a biofilm growth state; Streptomyces coelicolor [Shin 2008]
- switch of the coding region for Pseudomonas aeruginosa KatA enzyme with those for KatA from Bacillus subtilis, and expression of the catalases under the potential katA-regulatory elements in Pseudomonas aeruginosa. Activitiy of the Bacillus subtilis enzyme is less than 40% of the native Pseudomonas enzyme activity. Bacillus subtilis enzyme is rather susceptible to proteinase K, whereas the Pseudomonas enzyme is highly stable against proteinase K. Bacillus subtilis enzyme is not detectable in the extracellular milieu, but it fully rescues the peroxide sensitivity and osmosensitivity of the Pseudomonas katA mutant, as well as the attenuated virulence of the katA mutant in mouse acute infection and Drosophila melanogaster models. However, it does not rescue the peroxide susceptibility of the katA mutant in a biofilm growth state; Bacillus subtilis [Shin 2008]
- systemic reduction in catalase activity by dsRNA-mediated knock-down significantly reduces the reproductive output of mosquito females; Anopheles gambiae [DeJong 2007]
- the expression of katA is downregulated 7.7fold in biofilm cultures of Pseudomonas aeruginosa; Pseudomonas aeruginosa [Driffield 2008]
- D270A (site-directed mutagenesis); Bacillus anthracis [Rahi 2011]
- D474N (site-directed mutagenesis, catalase inactive mutant); Escherichia coli [Kamat 2011]
- E316F (kcat/Km is 2fold lower than kcat/Km for wild-type enzyme); Mycothermus thermophilus [Karakus 2018]
- E316H (kcat/Km is 2.6fold lower than kcat/Km for wild-type enzyme); Mycothermus thermophilus [Karakus 2018]
- H146A (site-directed mutagenesis); Bacillus anthracis [Rahi 2011]
- H215A (site-directed mutagenesis); Bacillus anthracis [Rahi 2011]
- H246W (kcat/Km is 5.3fold lower than kcat/Km for wild-type enzyme); Mycothermus thermophilus [Karakus 2018]
- H473N (site-directed mutagenesis, catalase inactive mutant); Escherichia coli [Kamat 2011]
- H55A (site-directed mutagenesis); Bacillus anthracis [Rahi 2011]
- H72A (mutant in heme-binding residue, almost complete loss of activity); Vibrio vulnificus [Pei 2017]
- H82N (site-directed mutagenesis, the mutation results in conversion of the native d-type heme to a b-type heme); Mycothermus thermophilus [Yuzugullu 2013]
- I313F (slight increase in kcat/Km as compared to kcat/Km of wild-type enzyme); Mycothermus thermophilus [Karakus 2018]
- I314F (kcat/Km is 5.2fold lower than kcat/Km for wild-type enzyme); Mycothermus thermophilus [Karakus 2018]
- L189W/H225T (almost 3fold decrease in Km-value, 2-2.5fold increase in enzyme velocity, loss of photoinhibition); Oryza sativa [Mondal 2008]
- L321A (kcat/Km is 1.2fold lower than kcat/Km for wild-type enzyme); Mycothermus thermophilus [Karakus 2018]
- M129V/E293G (less thermostable mutant enzyme); Thermus thermophilus [Hidalgo 2004]
- M244A (coplete loss of catalase activity, increased peroxidase activity due to enhanced affinity for the peroidatic substrate); Haloarcula marismortui [Ten-I 2007]
- N376A (site-directed mutagenesis); Bacillus anthracis [Rahi 2011]
- N82A (site-directed mutagenesis); Bacillus anthracis [Rahi 2011]
- P391A (site-directed mutagenesis); Bacillus anthracis [Rahi 2011]
- Q332A (site-directed mutagenesis); Bacillus anthracis [Rahi 2011]
- R6A (site-directed mutagenesis); Bacillus anthracis [Rahi 2011]
- S2W (natural polymorphism. Strain S carries the Ser isoform, strain G3 carries the Trp-isoform which shows a lower specific activity and higher Km value than the Ser-isoform. Mutation S2W destabilizes the functional tetrameric form of the enzyme. Ser/Ser females have a significantly higher fecundity than Trp/Trp females); Anopheles gambiae [DeJong 2007]
- S315T (mutation at katG codon 315 detected in 17 (63.0%) of the 27 isoniazid-resistant isolates analyzed. The most prevalent mutation observed is AGC315ACC (Ser315Thr), involving 11(65%) of the 17 isoniazid-resistant isolates having a mutation in the sequenced region. Ten isoniazid-resistant and all 29 isoniazid-susceptible isolates sequenced have no mutation in this region. Of the 19 multi-drug-resistant isolates, 15 (78.9%) show a mutation in codon 315, while only two (25%) of the eight isoniazid mono-resistant isolates are found to have a mutation in that codon); Mycobacterium tuberculosis [Aktas 2005]
- V123F (site-directed mutagenesis); Mycothermus thermophilus [Yuzugullu 2013]
- V210A (site-directed mutagenesis); Bacillus anthracis [Rahi 2011]
- V536A (kcat/Km is 1.6fold lower than kcat/Km for wild-type enzyme); Mycothermus thermophilus [Karakus 2018]
- V536W (kcat/Km is 5.1fold lower than kcat/Km for wild-type enzyme); Mycothermus thermophilus [Karakus 2018]
- V71A and F158A (channel point mutant, about 20% of wild-type activity); Vibrio vulnificus [Pei 2017]
- W107F (mutation in key distal side residue, disrupts high-affinity binding of substrate isonicotinic hydrazide); Mycobacterium tuberculosis [Zhao 2007]
- W257A (site-directed mutagenesis); Bacillus anthracis [Rahi 2011]
- Y111A (substantial increase in hexa-xoordinate low-spin heme with the appearance of a transition between the wild-type primarily high-spin and the N-terminal pure low-spin domain alone. Decrease in activity is for catalase activity more substantially than for peroxidase activity); Escherichia coli [Moore 2008b]
- Y117A (site-directed mutagenesis); Bacillus anthracis [Rahi 2011]
- Y229F (mutation in key distal side residue, disrupts high-affinity binding of substrate isonicotinic hydrazide); Mycobacterium tuberculosis [Zhao 2007]
- Y338A (site-directed mutagenesis); Bacillus anthracis [Rahi 2011]
- Y353A (mutant in heme-binding residue, almost complete loss of activity); Vibrio vulnificus [Pei 2017]
- Y397A (site-directed mutagenesis); Bacillus anthracis [Rahi 2011]

Subunits:
- catalase form III structure analysis, overview; Bos taurus [Foroughi 2011]
- dehydration induces the synthesis of a 55 kDa subunit via activation of the CATA1 gene; Helianthus annuus [Bailly 2004]
- determination and analysis of secondary enzyme structure; Helicobacter pylori [Harris 2003]
- enzyme secondary structure analysis; Talaromyces piceae [Eremin 2004]
- homology modeling of isozyme Cat1.4; Bacillus anthracis [Rahi 2011]
- homology modelling, overview; Hydra vulgaris [Dash 2012]
- sodium dodecylsufate treatment breaks active oligomeric catalse into the less active and putatively dimeric 160000 Da form; Mesembryanthemum crystallinum [Niewiadomska 2008]
- x * 42000, SDS-PAGE; Phaseolus vulgaris, Medicago sativa [Tejera Garcia 2007]
- x * 52000, SDS-PAGE; Ureibacillus thermosphaericus [Jia 2017]
- x * 54000, SDS-PAGE; Oryza sativa, Pigmentiphaga sp. DL-8 [Mondal 2008, Dong 2015]
- x * 54000, recombinant His-tagged enzyme, SDS-PAGE; Enterococcus faecalis [Frankenberg 2002]
- x * 56000, SDS-PAGE; Protaetia brevitarsis [Kim 2008]
- x * 56000, calculated, x * 98.5, SDS-PAGE of fusion protein with maltose binding protein; Haliotis discus discus [Ekanayake 2008]
- x * 57000, SDS-PAGE; Pisum sativum [Corpas 1999]
- x * 57440, sequence calculation; Hydra vulgaris [Dash 2012]
- x * 57700, calculated; Phytophthora nicotianae [Blackman 2008]
- x * 57900, calculated; Phytophthora nicotianae [Blackman 2008]
- x * 58000, recombinant isozyme Cat1.4, SDS-PAGE; Bacillus anthracis [Rahi 2011]
- x * 58400, calculated; Phytophthora nicotianae [Blackman 2008]
- x * 58500, about, sequence calculation; Portunus trituberculatus [Chen 2012]
- x * 60000, SDS-PAGE; Homo sapiens [Shi 2007]
- x * 61000, SDS-PAGE; Paracoccidioides brasiliensis [Moreira 2004]
- x * 65000, SDS-PAGE, His-tagged recombinant protein; Geobacillus sp. B1 [Jia 2016]
- x * 66.6, calculation from deduced amino acid sequence; Pseudomonas syringae [Klotz 1995]
- x * 83200, SDS-PAGE; Frankia sp. R43 [Tavares 2003]
- x * 84000, isoenzyme I, x * 60000, isoenzyme II, x * 80000, isoenzyme III, SDS-PAGE; Cytobacillus firmus [Hicks 1995]
- x * 97000, SDS-PAGE of mature enzyme, x * 80000, SDS-PAGE of recombinant protein; Burkholderia cenocepacia [Charalabous 2007]
- dimer (1 * 75000 + 1 * 68000, SDS-PAGE); Cereibacter sphaeroides [Terzenbach 1998]
- dimer (2 * 75000, SDS-PAGE); Zavarzinia compransoris [Nies 1982]
- dimer (2 * 80000, SDS-PAGE); Mycobacterium sp. [Ro 2003]
- dimer (2 * 92000, SDS-PAGE); Klebsiella pneumoniae [Mizobuchi 2003]
- dimer (catalase-peroxidase, 2 * 85000, SDS-PAGE); Penicillium simplicissimum [Fraaije 1996]
- hexamer (ring-like arrangement of six monomers, 6 * 7900 (SDS-PAGE), 6 * 8300 calculated); Ruegeria pomeroyi DSS-3 [Jeoung 2007]
- homodimer (2 * 55000, SDS-PAGE); Bifidobacterium asteroides [Hayashi 2013]
- homotetramer; Mycothermus thermophilus [Karakus 2018]
- homotetramer (4 * 56000, gel filtration); Bacillus sp. (in: Bacteria) [Wang 2008]
- homotetramer (4 * 58000, SDS-PAGE); Serratia marcescens [Zeng 2011]
- homotetramer (4 * 59000, SDS-PAGE); Psychrobacter piscatorii [Kimoto 2012]
- homotetramer (4 * 60000, SDS-PAGE); Bos taurus [Purwar 2011]
- homotetramer (4 * 61000, SDS-PAGE); Paracoccidioides brasiliensis [Chagas 2010]
- homotetramer (4 * 72000, SDS-PAGE); Oceanobacillus oncorhynchi [Calandrelli 2008]
- homotetramer (4 * 74000, recombinant His-tagged catalase-A with bound heme cofactor, SDS-PAGE, 4 * 57000-58000, native enzyme); Oryza sativa [Ray 2012]
- homotetramer (4 * 79000, wild-type and mutant enzymes, SDS-PAGE); Mycothermus thermophilus [Yuzugullu 2013]
- homotetramer (4 * 80000, SDS-PAGE); Gluconobacter oxydans [Yamaguchi 2011]
- homotetramer (4x * 58860, sequence calculation); Eriocheir sinensis [Wang 2013]
- homotetramer (x-ray crystallography); Neurospora crassa [Dominguez 2010]
- monomer (1 * 80000, isoforms Cat-1, Cat-3); Neurospora crassa [Peraza 2002]
- oligomer (x * 79000, + x* 74000, + x * 62000, higher molecular masses of subunits coincide with higher catalytic activity); Mesembryanthemum crystallinum [Niewiadomska 2008]
- tetramer (4 * 33450, amino acid sequence calculation, 4 * 38000, SDS-PAGE); Pyrobaculum calidifontis [Amo 2002]
- tetramer (4 * 42500, SDS-PAGE); Thermus brockianus [Thompson 2003]
- tetramer (4 * 51000, SDS-PAGE); Bacillus sp. (in: Bacteria) [Ogawa 2004]
- tetramer (4 * 54000, SDS-PAGE); Methanosarcina barkeri, Candida tropicalis, Lens culinaris [Shima 1999, Yamada 1982, Schiefer 1976]
- tetramer (4 * 55000, SDS-PAGE); Cucurbita sp. [Yamaguchi 1984]
- tetramer (4 * 57000, SDS-PAGE); Pseudomonas aeruginosa [Brown 1995]
- tetramer (4 * 57210, calculated, 4 * 58000, SDS-PAGE); Vibrio vulnificus [Pei 2017]
- tetramer (4 * 57256, mass spectrometry, 4 * 57000, SDS-PAGE); Acinetobacter sp. YS0810 [Fu 2014]
- tetramer (4 * 57300, SDS-PAGE); Vibrio rumoiensis [Yumoto 2000]
- tetramer (4 * 57700, MALDI-TOF); Methanobrevibacter arboriphilus [Shima 2001]
- tetramer (4 * 58500, SDS-PAGE); Beta vulgaris var. cicla [Dincer 2001]
- tetramer (4 * 59000, SDS-PAGE); Rhodobacter capsulatus [Hochman 1987]
- tetramer (4 * 60000, SDS-PAGE); Capra capra, Bacillus subtilis [Miyahara 1978, Shi 2008]
- tetramer (4 * 60300, SDS-PAGE); Halobacterium salinarum [Brown-Petersen 1993]
- tetramer (4 * 61000, SDS-PAGE, 4 * 54000, calculated); Rhodospirillum rubrum [Lee 2007]
- tetramer (4 * 62000, SDS-PAGE); Halobacterium salinarum, Kloeckera sp. [Brown-Peterson 1995, Mozaffar 1986]
- tetramer (4 * 62900, TvC-II, SDS-PAGE); Trigonopsis variabilis [Monti 2003]
- tetramer (4 * 63000, SDS-PAGE); Canis lupus familiaris [Nakamura 2000]
- tetramer (4 * 75000, SDS-PAGE); Thermoascus aurantiacus [Wang 1998]
- tetramer (4 * 79000, SDS-PAGE); Rhodospirillum rubrum [Kang 2006]

References:
[Peraza 2002] Peraza, L.; Hansberg, W. Neurospora crassa catalases, singlet oxygen and cell differentiation (2002), Biol. Chem., 383, 569-575.
[Shima 2001] Shima, S.; Sordel-Klippert, M.; Brioukhanov, A.; Netruspv, A.; Lindner, D.; Thauer, R.K. Characterization of a heme-dependent catalase from Methanobrevibacter arboriphilus (2001), Appl. Environ. Microbiol., 67, 3041-3045.
[Dincer 2001] Dincer, A.; Aydemir, T. Purification and characterization of catalase from chard (Beta vulgaris var. cicla) (2001), J. Enzyme Inhib., 16, 165-175.
[Nakamura 2000] Nakamura, K.; Watanabe, M.; Sasaki, Y.; Ikeda, T. Purification and characterization of liver catalase in acatalasemic beagle dog: comparison with normal dog liver catalase (2000), Int. J. Biochem. Cell Biol., 32, 89-98.
[Calera 2000] Calera, J.A.; Sanchez-Weatherby, J.; Lopez-Medrano, R.; Leal, F. Distinctive properties of the catalase B of Aspergillus nidulans (2000), FEBS Lett., 475, 117-120.
[Yumoto 2000] Yumoto, I.; Ichihashi, D.; Iwata, H.; Istokovics, A.; Ichise, N.; Matsuyama, H.; Okuyama, H.; Kawasaki, K. Purification and characterization of a catalase from the facultatively psychrophilic bacterium Vibrio rumoiensis S-1T exhibiting high catalyse activity (2000), J. Bacteriol., 182, 1903-1909.
[Shima 1999] Shima, S.; Netrusov, A.; Sordel, M.; Wicke, M.; Hartmann, G.C.; Thauer, R.K. Purification, characterization, and primary structure of a monofunctional catalase from Methanosarcina barkeri (1999), Arch. Microbiol., 171, 317-323.
[Corpas 1999] Corpas, F.J.; Palma, J.M.; Sandalio, L.M.; Lopez-Huertas, E.; Romero-Puertas, M.C.; Barroso, J.B.; Del Rio, L.A. Purification of catalase from pea leaf peroxisomes: identification of five different isoforms (1999), Free Radic. Res., 31, S235-241.
[Terzenbach 1998] Terzenbach, D.P.; Blaut, M. Purification and characterization of a catalase from the nonsulfur phototrophic bacterium Rhodobacter sphaeroides ATH 2.4.1 and its role in the oxidative stress response (1998), Arch. Microbiol., 169, 503-508.
[Fraaije 1996] Fraaije, M.W.; Roubroeks, H.P.; Hagen, W.R.; Van Berkel, W.J. Purification and characterization of an intracellular catalase-peroxidase from Penicillium simplicissimum (1996), Eur. J. Biochem., 235, 192-198.
[Brown-Peterson 1995] Brown-Peterson, N.J.; Salin, M.L. Purification and characterization of a mesohalic catalase from the halophilic bacterium Halobacterium halobium (1995), J. Bacteriol., 177, 378-384.
[Hicks 1995] Hicks, D.B. Purification of three catalase isoenzymes from facultatively alkaliphilic Bacillus firmus OF4 (1995), Biochim. Biophys. Acta, 1229, 347-355.
[Klotz 1995] Klotz, M.G.; Kim, Y.C.; Katsuwon, J. Cloning, characterization and phenotypic expression in Escherichia coli of catF, which encodes the catalytic subunit of catalyse isozyme CatF of Pseudomonas syringae (1995), Appl. Microbiol. Biotechnol., 43, 656-666.
[Brown-Petersen 1993] Brown-Petersen, N.J.; Salin, M.L. Purification of a catalase-peroxidase from Halobacterium halobium: Characterization of some unique properties of the halophilic enzyme (1993), J. Bacteriol., 175, 4197-4202.
[Hochman 1987] Hochman, A.; Shemesh, A. Purification and characterization of a catalase-peroxidase from the photosynthetic bacterium Rhodopseudomonas capsulata (1987), J. Biol. Chem., 262, 6871-6876.
[Mozaffar 1986] Mozaffar, S.; Ueda, M.; Kitatsuji, K.; Shimizu, S.; Osumi, M.; Tanaka, A. Properties of catalase purified from a methanol-grown yeast, Kloeckera sp. 2201 (1986), Eur. J. Biochem., 155, 527-531.
[Yamaguchi 1984] Yamaguchi, J.; Nishimura, M. Purification of glyoxysomal catalase and immunochemical comparison of glyoxysomal and leaf peroxisomal catalase in germinating pumpkin cotyledons (1984), Plant Physiol., 74, 261-267.
[Kikuchi-Torii 1982] Kikuchi-Torii, K.; Hayashi, S.; Nakamoto, H. Properties of Aspergillus niger catalase (1982), J. Biochem., 92, 1449-1456.
[Yamada 1982] Yamada, T.; Tanaka, A.; Fukui, S. Properties of catalase purified from whole cells and peroxisomes of n-alkane-grown Candida tropicalis (1982), Eur. J. Biochem., 125, 517-521.
[Nies 1982] Nies, D.; Schlegel, H.G. Catalase form Comamonas compransoris (1982), J. Gen. Appl. Microbiol., 28, 311-319.
[Jacob 1979a] Jacob, G.S.; Orme-Johnson, W.H. Catalase of Neurospora crassa. 1. Induction, purification, and physical properties (1979), Biochemistry, 18, 2967-2974.
[Miyahara 1978] Miyahara, T.; Takeda, A.; Hachimori, A.; Samejima, T. On the heterogeneity of catalase from goat liver. Purification and characterization (1978), J. Biochem., 84, 1267-1276.
[Schiefer 1976] Schiefer, S.; Teifel, W.; Kindl, H. Plant microbody proteins, I. Purification and characterization of catalase from leaves of Lens culinaris (1976), Hoppe-Seyler's Z. Physiol. Chem., 357, 163-175.
[Eremin 2004] Eremin, A.N.; Makarenko, M.V.; Drozhdenyuk, A.P.; Moroz, I.V.; Mikhailova, R.V. Precipitated, coprecipitated, and carbon-mineral sorbents for isolation of extracellular catalase from Penicillium piceum F-648 (2004), Appl. Biochem. Microbiol., 40, 433-440.
[Varnado 2004] Varnado, C.L.; Hertwig, K.M.; Thomas, R.; Roberts, J.K.; Goodwin, D.C. Properties of a novel periplasmic catalase-peroxidase from Escherichia coli O157:H7 (2004), Arch. Biochem. Biophys., 421, 166-174.
[Ogawa 2004] Ogawa, J.; Sulistyaningdyah, W.T.; Li, Q.S.; Tanaka, H.; Xie, S.X.; Kano, K.; Ikeda, T.; Shimizu, S. Two extracellular proteins with alkaline peroxidase activity, a novel cytochrome c and a catalase-peroxidase, from Bacillus sp. No.13 (2004), Biochim. Biophys. Acta, 1699, 65-75.
[Thompson 2003] Thompson, V.S.; Schaller, K.D.; Apel, W.A. Purification and characterization of a novel thermo-alkali-stable catalase from Thermus brockianus (2003), Biotechnol. Prog., 19, 1292-1299.
[Monti 2003] Monti, D.; Baldaro, E.; Riva, S. Separation and characterization of two catalase activities isolated from the yeast Trigonopsis variabilis (2003), Enzyme Microb. Technol., 32, 596-605.
[Ro 2003] Ro, Y.T.; Lee, H.I.; Kim, E.J.; Koo, J.H.; Kim, E.; Kim, Y.M. Purification, characterization, and physiological response of a catalase-peroxidase in Mycobacterium sp. strain JC1 DSM 3803 grown on methanol (2003), FEMS Microbiol. Lett., 226, 397-403.
[Harris 2003] Harris, A.G.; Hazell, S.L. Localisation of Helicobacter pylori catalase in both the periplasm and cytoplasm, and its dependence on the twin-arginine target protein, KapA, for activity (2003), FEMS Microbiol. Lett., 229, 283-289.
[Amo 2002] Amo, T.; Atomi, H.; Imanaka, T. Unique presence of a manganese catalase in a hyperthermophilic archaeon, Pyrobaculum calidifontis VA1 (2002), J. Bacteriol., 184, 3305-3312.
[Frankenberg 2002] Frankenberg, L.; Brugna, M.; Hederstedt, L. Enterococcus faecalis heme-dependent catalase (2002), J. Bacteriol., 184, 6351-6356.
[Mizobuchi 2003] Mizobuchi, N.; Yokoigawa, K.; Harumoto, T.; Fujisawa, H.; Takagi, Y. Catalase is the bacteria-derived detoxifying substance against Paramecia-killing toxin in wheat grass powder infusion (2003), J. Eukaryot. Microbiol., 50, 299-303.
[Bailly 2004] Bailly, C.; Leymarie, J.; Lehner, A.; Rousseau, S.; Come, D.; Corbineau, F. Catalase activity and expression in developing sunflower seeds as related to drying (2004), J. Exp. Bot., 55, 475-483.
[Tavares 2003] Tavares, F.; Bernardo, L.; Sellstedt, A. Identification and expression studies of a catalase and a bifunctional catalase-peroxidase in Frankia strain R43 (2003), Plant Soil, 254, 75-81.
[Moreira 2004] Moreira, S.F.; Bailao, A.M.; Barbosa, M.S.; Jesuino, R.S.; Felipe, M.S.; Pereira, M.; de Almeida Soares, C.M. Monofunctional catalase P of Paracoccidioides brasiliensis: identification, characterization, molecular cloning and expression analysis (2004), Yeast, 21, 173-182.
[Brown 1995] Brown, S.M.; Howell, M.L.; Vasil, M.L.; et al. Cloning and characterization of the katB gene of Pseudomonas aeruginosa encoding a hydrogen peroxide-inducible catalase: purification of KatB, cellular localization, and demonstration that it is essential for optimal resistance to hydrogen peroxide (1995), J. Bacteriol., 177, 6536-6544.
[Kang 2006] Kang, Y.S.; Lee, D.H.; Yoon, B.J.; Oh, D.C. Purification and characterization of a catalase from photosynthetic bacterium Rhodospirillum rubrum S1 grown under anaerobic conditions (2006), J. Microbiol., 44, 185-191.
[Aktas 2005] Aktas, E.; Durmaz, R.; Yang, D.; Yang, Z. Molecular characterization of isoniazid and rifampin resistance of Mycobacterium tuberculosis clinical isolates from Malatya, Turkey (2005), Microb. Drug Resist., 11, 94-99.
[Mossialos 2006] Mossialos, D.; Tavankar, G.R.; Zlosnik, J.E.; Williams, H.D. Defects in a quinol oxidase lead to loss of KatC catalase activity in Pseudomonas aeruginosa: KatC activity is temperature dependent and it requires an intact disulphide bond formation system (2006), Biochem. Biophys. Res. Commun., 341, 697-702.
[Anderson 2001] Anderson, A.J.; Miller, C.D. Catalase activity and the survival of Pseudomonas putida, a root colonizer, upon treatment with peracetic acid. (2001), Can. J. Microbiol., 47, 222-228.
[Ten-I 2007] Ten-I, T.; Kumasaka, T.; Higuchi, W.; Tanaka, S.; Yoshimatsu, K.; Fujiwara, T.; Sato, T. Expression, purification, crystallization and preliminary X-ray analysis of the Met244Ala variant of catalase-peroxidase (KatG) from the haloarchaeon Haloarcula marismortui (2007), Acta Crystallogr. Sect. F, 63, 940-943.
[Zhao 2007] Zhao, X.; Yu, S.; Magliozzo, R.S. Characterization of the binding of isoniazid and analogues to Mycobacterium tuberculosis catalase-peroxidase (2007), Biochemistry, 46, 3161-3170.
[Shi 2008] Shi, X.; Feng, M.; Zhao, Y.; Guo, X.; Zhou, P. Overexpression, purification and characterization of a recombinant secretary catalase from Bacillus subtilis (2008), Biotechnol. Lett., 30, 181-186.
[Mondal 2008] Mondal, P.; Ray, M.; Kar, M.; Sabat, S.C. Molecular identification and properties of a light-insensitive rice catalase-B expressed in E. coli (2008), Biotechnol. Lett., 30, 563-568.
[Kim 2008] Kim, B.Y.; Kim, H.J.; Lee, K.S.; Seo, S.J.; Jin, B.R. Catalase from the white-spotted flower chafer, Protaetia brevitarsis: cDNA sequence, expression, and functional characterization (2008), Comp. Biochem. Physiol. B, 149, 183-190.
[Charalabous 2007] Charalabous, P.; Risk, J.M.; Jenkins, R.; Birss, A.J.; Hart, C.A.; Smalley, J.W. Characterization of a bifunctional catalase-peroxidase of Burkholderia cenocepacia (2007), FEMS Immunol. Med. Microbiol., 50, 37-44.
[Ekanayake 2008] Ekanayake, P.M.; De Zoysa, M.; Kang, H.S.; Wan, Q.; Jee, Y.; Lee, Y.H.; Kim, S.J.; Lee, J. Cloning, characterization and tissue expression of disk abalone (Haliotis discus discus) catalase (2008), Fish Shellfish Immunol., 24, 267-278.
[Shin 2008] Shin, D.H.; Choi, Y.S.; Cho, Y.H. Unusual properties of catalase A (KatA) of Pseudomonas aeruginosa PA14 are associated with its biofilm peroxide resistance (2008), J. Bacteriol., 190, 2663-2670.
[Moore 2008b] Moore, R.L.; Cook, C.O.; Williams, R.; Goodwin, D.C. Substitution of strictly conserved Y111 in catalase-peroxidases: Impact of remote interdomain contacts on active site structure and catalytic performance (2008), J. Inorg. Biochem., 102, 1819-1824.
[Lee 2007] Lee, D.H.; Oh, D.C.; Oh, Y.S.; Malinverni, J.C.; Kukor, J.J.; Kahng, H.Y. Cloning and characterization of monofunctional catalase from photosynthetic bacterium Rhodospirillum rubrum S1 (2007), J. Microbiol. Biotechnol., 17, 1460-1468.
[Blackman 2008] Blackman, L.M.; Hardham, A.R. Regulation of catalase activity and gene expression during Phytophthora nicotianae development and infection of tobacco (2008), Mol. Plant Pathol., 9, 495-510.
[Tejera Garcia 2007] Tejera Garcia, N.A.; Iribarne, C.; Palma, F.; Lluch, C. Inhibition of the catalase activity from Phaseolus vulgaris and Medicago sativa by sodium chloride (2007), Plant Physiol. Biochem., 45, 535-541.
[Niewiadomska 2008] Niewiadomska, E.; Miszalski, Z. Partial characterization and expression of leaf catalase in the CAM-inducible halophyte Mesembryanthemum crystallinum L. (2008), Plant Physiol. Biochem., 46, 421-427.
[DeJong 2007] DeJong, R.J.; Miller, L.M.; Molina-Cruz, A.; Gupta, L.; Kumar, S.; Barillas-Mury, C. Reactive oxygen species detoxification by catalase is a major determinant of fecundity in the mosquito Anopheles gambiae (2007), Proc. Natl. Acad. Sci. USA, 104, 2121-2126.
[Shi 2007] Shi, X.L.; Feng, M.Q.; Shi, J.; Shi, Z.H.; Zhong, J.; Zhou, P. High-level expression and purification of recombinant human catalase in Pichia pastoris (2007), Protein Expr. Purif., 54, 24-29.
[Driffield 2008] Driffield, K.; Miller, K.; Bostock, J.M.; O'Neill, A.J.; Chopra, I. Increased mutability of Pseudomonas aeruginosa in biofilms (2008), J. Antimicrob. Chemother., 61, 1053-1056.
[Baert 2008] Baert, B.; Baysse, C.; Matthijs, S.; Cornelis, P. Multiple phenotypic alterations caused by a c-type cytochrome maturation ccmC gene mutation in Pseudomonas aeruginosa (2008), Microbiology, 154, 127-138.
[Wang 2008] Wang, W.; Sun, M.; Liu, W.; Zhang, B. Purification and characterization of a psychrophilic catalase from Antarctic Bacillus (2008), Can. J. Microbiol., 54, 823-828.
[Jeoung 2007] Jeoung, J.H.; Pippig, D.A.; Martins, B.M.; Wagener, N.; Dobbek, H. HTHP: a novel class of hexameric, tyrosine-coordinated heme proteins (2007), J. Mol. Biol., 368, 1122-1131.
[Calandrelli 2008] Calandrelli, V.; Gambacorta, A.; Romano, I.; Carratore, V.; Lama, L. A novel thermo-alkali stable catalase-peroxidase from Oceanobacillus oncorhynchi subsp. incaldaniensis: Purification and characterization (2008), World J. Microbiol. Biotechnol., 24, 2269-2275.
[Dominguez 2010] Dominguez, L.; Sosa-Peinado, A.; Hansberg, W. Catalase evolved to concentrate H2O2 at its active site (2010), Arch. Biochem. Biophys., 500, 82-91.
[Zeng 2011] Zeng, H.W.; Cai, Y.J.; Liao, X.R.; Zhang, F.; Zhang, D.B. Production, characterization, cloning and sequence analysis of a monofunctional catalase from Serratia marcescens SYBC08 (2011), J. Basic Microbiol., 51, 205-214.
[Chagas 2010] Chagas, R.F.; Bailao, A.M.; Fernandes, K.F.; Winters, M.S.; Pereira, M.; Soares, C.M. Purification of Paracoccidioides brasiliensis catalase P: subsequent kinetic and stability studies (2010), J. Biochem., 147, 345-351.
[Yamaguchi 2011] Yamaguchi, H.; Sugiyama, K.; Hosoya, M.; Takahashi, S.; Nakayama, T. Gene cloning and biochemical characterization of a catalase from Gluconobacter oxydans (2011), J. Biosci. Bioeng., 111, 522-527.
[Foroughi 2011] Foroughi, L.M.; Kang, Y.N.; Matzger, A.J. Sixty years from discovery to solution: crystal structure of bovine liver catalase form III (2011), Acta Crystallogr. Sect. D, 67, 756-762.
[Yuzugullu 2013] Yuzugullu, Y.; Trinh, C.H.; Fairhurst, L.; Ogel, Z.B.; McPherson, M.J.; Pearson, A.R. Investigating the active centre of the Scytalidium thermophilum catalase (2013), Acta Crystallogr. Sect. D, 69, 369-375.
[Preety 2014] Preety, S.C.; Hooda, V. Immobilization and kinetics of catalase on calcium carbonate nanoparticles attached epoxy support (2014), Appl. Biochem. Biotechnol., 172, 115-130.
[Rahi 2011] Rahi, A.; Rehan, M.; Garg, R.; Tripathi, D.; Lynn, A.M.; Bhatnagar, R. Enzymatic characterization of catalase from Bacillus anthracis and prediction of critical residues using information theoretic measure of relative entropy (2011), Biochem. Biophys. Res. Commun., 411, 88-95.
[Purwar 2011] Purwar, N.; McGarry, J.M.; Kostera, J.; Pacheco, A.A.; Schmidt, M. Interaction of nitric oxide with catalase: structural and kinetic analysis (2011), Biochemistry, 50, 4491-4503.
[Hilbers 2013] Hilbers, F.; von der Hocht, I.; Ludwig, B.; Michel, H. True wild type and recombinant wild type cytochrome c oxidase from Paracoccus denitrificans show a 20-fold difference in their catalase activity (2013), Biochim. Biophys. Acta, 1827, 319-327.
[Dash 2012] Dash, B.; Phillips, T.D. Molecular characterization of a catalase from Hydra vulgaris (2012), Gene, 501, 144-152.
[Wang 2013] Wang, M.; Wang, L.; Zhou, Z.; Gao, Y.; Wang, L.; Shi, X.; Gai, Y.; Mu, C.; Song, L. The molecular characterization of a catalase from Chinese mitten crab Eriocheir sinensis (2013), Int. J. Immunogenet., 40, 230-240.
[Kimoto 2012] Kimoto, H.; Yoshimune, K.; Matsuyma, H.; Yumoto, I. Characterization of catalase from psychrotolerant Psychrobacter piscatorii T-3 exhibiting high catalase activity (2012), Int. J. Mol. Sci., 13, 1733-1746.
[Ray 2012] Ray, M.; Mishra, P.; Das, P.; Sabat, S.C. Expression and purification of soluble bio-active rice plant catalase-A from recombinant Escherichia coli (2012), J. Biotechnol., 157, 12-19.
[Tuekel 2013] Tuekel, S.; Huerrem, F.; Yildirim, D.; Alptekin, A. Preparation of crosslinked enzyme aggregates (CLEA) of catalase and its characterization (2013), J. Mol. Catal. B, 97, 252-257.
[Hayashi 2013] Hayashi, K.; Maekawa, I.; Tanaka, K.; Ijyuin, S.; Shiwa, Y.; Suzuki, I.; Niimura, Y.; Kawasaki, S. Purification and characterization of oxygen-inducible haem catalase from oxygen-tolerant Bifidobacterium asteroides (2013), Microbiology, 159, 89-95.
[Chen 2012] Chen, P.; Li, J.; Liu, P.; Gao, B.; Wang, Q.; Li, J. cDNA cloning, characterization and expression analysis of catalase in swimming crab Portunus trituberculatus: cDNA cloning and expression analysis of catalase gene of Portunus trituberculatus (2012), Mol. Biol. Rep., 39, 9979-9987.
[Andre 2013] Andre, C.; Kim, S.W.; Yu, X.H.; Shanklin, J. Fusing catalase to an alkane-producing enzyme maintains enzymatic activity by converting the inhibitory byproduct H2O2 to the cosubstrate O2 (2013), Proc. Natl. Acad. Sci. USA, 110, 3191-3196.
[Kamat 2011] Kamat, S.S.; Holmes-Hampton, G.P.; Bagaria, A.; Kumaran, D.; Tichy, S.E.; Gheyi, T.; Zheng, X.; Bain, K.; Groshong, C.; Emtage, S.; Sauder, J.M.; Burley, S.K.; Swaminathan, S.; Lindahl, P.A.; Raushel, F.M. The catalase activity of diiron adenine deaminase (2011), Protein Sci., 20, 2080-2094.
[Pei 2017] Pei, J.; Wang, H.; Wu, L.; Xia, S.; Xu, C.; Zheng, B.; Li, T.; Jiang, Y. Biochemical characterization of a catalase from Vibrio vulnificus, a pathogen that causes gastroenteritis (2017), Acta Biochim. Pol., 64, 543-549 .
[Fu 2014] Fu, X.; Wang, W.; Hao, J.; Zhu, X.; Sun, M. Purification and characterization of catalase from marine bacterium Acinetobacter sp. YS0810 (2014), BioMed Res. Int., 2014, 409626 .
[Jia 2016] Jia, X.; Chen, J.; Lin, C.; Lin, X. Cloning, expression, and characterization of a novel thermophilic monofunctional catalase from Geobacillus sp. CHB1 (2016), BioMed Res. Int., 2016, 7535604 .
[Mina 2015] Mina, S.; Marot-Leblond, A.; Cimon, B.; Fleury, M.J.; Larcher, G.; Bouchara, J.P.; Robert, R. Purification and characterization of a mycelial catalase from Scedosporium boydii, a useful tool for specific antibody detection in patients with cystic fibrosis (2015), Clin. Vaccine Immunol., 22, 37-45 .
[Jia 2017] Jia, X.; Lin, X.; Tian, Y.; Chen, J.; You, M. High production, purification, biochemical characterization and gene analysis of a novel catalase from the thermophilic bacterium Ureibacillus thermosphaericus FZSF03 (2017), Int. J. Biol. Macromol., 103, 89-98 .
[Wang 1998] Wang, H.; Tokusige, Y.; Shinoyama, H.; Fujii, T.; Urakami, T. Purification and characterization of a thermostable catalase from culture broth of Thermoascus aurantiacus (1998), J. Ferment. Bioeng., 85, 169-173 .
[Dong 2015] Dong, W.; Hou, Y.; Li, S.; Wang, F.; Zhou, J.; Li, Z.; Wang, Y.; Huang, F.; Fu, L.; Huang, Y.; Cui, Z. Purification, cloning, expression, and biochemical characterization of a monofunctional catalase, KatP, from Pigmentiphaga sp. DL-8 (2015), Protein Expr. Purif., 108, 54-61 .
[Hidalgo 2004] Hidalgo, A.; Betancor, L.; Moreno, R.; Zafra, O.; Cava, F.; Fernandez-Lafuente, R.; Guisan, J.; Berenguer, J. Thermus thermophilus as a cell factory for the production of a thermophilic Mn-dependent catalase which fails to be synthesized in an active form in Escherichia coli (2004), Appl. Environ. Microbiol., 70, 3839-3844 .
[Karakus 2018] Karakus, Y.; Goc, G.; Balci, S.; Yorke, B.; Trinh, C.; McPherson, M.; Pearson, A. Identification of the site of oxidase substrate binding in Scytalidium thermophilum catalase (2018), Acta Crystallogr. Sect. D, 74, 979-985 .